Ortholog: L-malate glycosyltransferase
KEGG ortholog K00754
Symbol: bshA
EC: 2.4.1.-

[Functional classification]
* KEGG Orthology (KO) > Not Included in Pathway or Brite > Unclassified: metabolism > Enzymes with EC numbers

[Genes in model organisms]
* Bacillus subtilis subsp. subtilis 168: ypjH

[Cross-references]
* COG: COG0438
* CAZy: GT4

[References]
* Gaballa A et al. Biosynthesis and functions of bacillithiol, a major low-molecular-weight thiol in Bacilli. Proc Natl Acad Sci U S A 107:6482-6 (2010) PMID:20308541
* Fang Z et al. Cross-functionalities of Bacillus deacetylases involved in bacillithiol biosynthesis and bacillithiol-S-conjugate detoxification pathways. Biochem J 454:239-47 (2013) PMID:23758290
